WNT7A (wingless-type MMTV integration site family, member 7A)
Signalling relations curated in SPIKE. Organism: Homo sapiens.

- Member of: WNT (family)
- Interacts with: STRN4 (IP) [PMID 16169070]; FZD5 [PMID 12857724]